A KEGG ortholog group

Functional classification
- KEGG Orthology (KO) > Not Included in Pathway or Brite > Unclassified: metabolism > Others

This ortholog is glyoxalase family protein.
KEGG ortholog K15975

Genes in model organisms
- Bacillus subtilis subsp. subtilis 168: ydfO, mhqA, yodE

Cross-references
- COG: COG0346
- GO: 0016702

References
- Towe S et al. The MarR-type repressor MhqR (YkvE) regulates multiple dioxygenases/glyoxalases and an azoreductase which confer resistance to 2-methylhydroquinone and catechol in Bacillus subtilis. Mol Microbiol 66:40-54 (2007) doi:10.1111/j.1365-2958.2007.05891.x
- Nguyen VD et al. Transcriptome and proteome analyses in response to 2-methylhydroquinone and 6-brom-2-vinyl-chroman-4-on reveal different degradation systems involved in the catabolism of aromatic compounds in Bacillus subtilis. Proteomics 7:1391-408 (2007) doi:10.1002/pmic.200700008
